MNXR156021: Exit of desacyl dehydro-pravastatin into hepatic vein

Reaction: Desacyl dehydro-pravastatin (MNXM1092922) [side 1] = Desacyl dehydro-pravastatin (MNXM1092922) [side 2]
Mass and charge balanced. Transport between compartments.

The same reaction in each source database:
- BiGG DSPVSitr: Desacyl dehydro-pravastatin [cytosol] = Desacyl dehydro-pravastatin [endoplasmic reticulum]
- BiGG DSPVStev (Exit of desacyl dehydro-pravastatin into hepatic vein): Desacyl dehydro-pravastatin [extracellular] = Desacyl dehydro-pravastatin [cytosol]
- BiGG EX_dspvs_e (Exchange reaction of desacyl dehydro-pravastatin in hepatic vein): Desacyl dehydro-pravastatin [model boundary] = Desacyl dehydro-pravastatin [extracellular]
